Kinetic measurements of one enzymatic reaction
Lactobacillus helveticus: tripeptide aminopeptidase (EC 3.4.11.4), pepT (Q9L4G1). Source: Purification and molecular characterization of a tripeptidase (PepT) from Lactobacillus helveticus (PMID 10653753).
  forward direction; 37 °C; Km(Leu-Gly-Gly) 0.0006 M, Vmax 0.1133 mol s^-1 g^-1, concentration(Leu-Gly-Gly) 0.0005 to 0.01 M
Lactococcus lactis subsp. lactis bv. Diacetylactis: Aminopeptidases (EC 3.4.11), pepT (Q76HM5). Source: Characterization and kinetic analysis of enzyme-substrate recognition by three recombinant lactococcal tripeptidases (PMID 15752689).
  forward direction; rate law Michaelis-Menten; recombinant; pH 7.5, 37 °C; Km(Leu-Gly-Gly) 0.00244 ± 0.00051 M, kcat 197 ± 21 s^-1, kcat/Km(Leu-Gly-Gly) 8.07e+04 M^-1 s^-1
Solanum lycopersicum: leucyl aminopeptidase (EC 3.4.11.1), LAPA1 (Q10712). Source: Specificity of the wound-induced leucine aminopeptidase (LAP-A) of tomato activity on dipeptide and tripeptide substrates (PMID 10672029).
  forward direction; activated by Mn2+; rate law Michaelis-Menten; recombinant; pH 9.2, 37 °C; kcat 232.6 s^-1, concentration(Mn2+) 0.005 M, Km(Leu-Gly-Gly) 0.0019 ± 0.0007 M, Vmax 0.003968 ± 0.0002617 mol s^-1 g^-1, concentration(Leu-Gly-Gly) 0.0005 to 0.008 M

Reaction: H2O + Leu-Gly-Gly <-> Leucine + Gly-Gly (SABIO-RK)